Automatic matches of the figure's words to Homo sapiens gene names (unchecked): STS, GAPDH, XK

Caption: Expression patterns of starch and sucrose metabolism and glycolysis pathway genes in developing oil tea seeds. (A) Schematic of the starch and sucrose metabolism and glycolysis pathways and corresponding genes involved in the pathways. (B) Heat map showing expression patterns of genes involved in the metabolic pathways of developing oil tea seeds. (C) Heat map of genes involved in lipid metabolism. (D) qRT–PCR verification of expression patterns of the major genes involved in starch and sucrose synthesis and glycolysis pathways. All qRT–PCR data are expressed as means ± standard deviation (n = 3) from three independent experiments. STS, starch synthase; SUS, sucrose synthase; INVs, invertases; HXK, hexokinase; PGI, glucose phosphate isomerase; PPi-PFK, phosphofructokinase; ALDO, fructose-bisphosphate aldolase; GAPDH, glyceraldehyde-3-phosphate dehydrogenase; G3PDH, glycerol 3-phosphate dehydrogenase; GK, phosphoglycerate kinase; PGM, 2,3-bisphosphoglycerate-independent phosphoglycerate mutase; ENO, enolase; PK, pyruvate kinase; Amy, amylase; TPI, triose phosphate isomerase; SPS, sucrose phosphate synthase.
Paper: Critical metabolic pathways and SAD/FADs, WRI1s, and DGATs cooperate for high-oleic acid oil production in developing oil tea (Camellia oleifera) seeds. Jihong Yang, et al. Hortic Res. 2022;9:uhac087. PMC9178347, F2
Pathway figure: Critical metabolic pathways and SAD/FADs, WRI1s, and DGATs cooperate for high-oleic acid oil production in developing oil tea (Camellia oleifera) seeds
